Regulon: NagR regulon
Organism: Lactobacillus acidophilus NCFM
Source: RegPrecise 3
Regulator type: Transcription factor
Size: 8 genes in 7 operons
Method: comparative genomics reconstruction; positions are relative to the first gene's start codon
Biological process: N-acetylglucosamine utilization
Effector: N-acetylglucosamine-6-phosphate
Regulator family: GntR/Others
Regulator locus tag: LBA0516
Regulog: NagR - Lactobacillaceae

Regulated operons:
- nagA2. Site: AAACTGGTATTGACCAATTT at -80 (score 5.2). Genes: nagA2 (LBA0144): N-acetylglucosamine-6-phosphate deacetylase (EC 3.5.1.25).
- LBA0143. Site: AAATTGGTCAATACCAGTTT at -95 (score 5.2). Genes: LBA0143: Maltodextrin glucosidase (EC 3.2.1.20).
- PF00248. Sites: TTAATGGTCTAGTCCATTAT at -102 (score 5.4); AAAATGGAATAGACCATTTT at -82 (score 5.6). Genes: PF00248 (LBA1947): Oxidoreductase, aldo/keto reductase family.
- celB-LBA0492. Site: ATAGAGGTATATACCGAATT at -60 (score 4.9). Genes: celB (LBA0491): PTS system, cellobiose-specific IIC component (EC 2.7.1.69); LBA0492: hypothetical protein.
- nagR. Site: AATGAAATCTAGACCAATTT at -66 (score 4.4). Genes: nagR (LBA0516): Transcriptional regulator of N-Acetylglucosamine utilization, GntR family.
- glmS. Sites: AAAATAAACTAGTCCATTAA at -52 (score 4.4); ATATTGAACTAGACCAAAGG at -28 (score 4.6). Genes: glmS (LBA0462): Glucosamine--fructose-6-phosphate aminotransferase [isomerizing] (EC 2.6.1.16).
- nagB. Sites: AAAATGGTCTATTCCATTTT at -57 (score 5.6); ATAATGGACTAGACCATTAA at -37 (score 5.4). Genes: nagB (LBA1948): Glucosamine-6-phosphate deaminase (EC 3.5.99.6).
